Pathway: Autoimmune thyroid disease - Homo sapiens (human)
KEGG pathway hsa05320
Organism: Homo sapiens (human) (Eukaryotes > Animals > Mammals > Primates)
Class: Human Diseases > Immune disease

The classification of autoimmune throid disease (AITD) includes Hashimoto's thyroiditis (HT) or chronic autoimmune thyroiditis and its variants, Graves' disease (GD) and autoimmune atrophic thyroiditis or primary myxedema. HT is characterized by the presence of goitre, thyroid autoantibodies against thyroid peroxidase (TPO) and thyroglobulin (Tg) in serum and varying degrees of thyroid dysfunction. During HT, self-reactive CD4+ T lymphocytes (Th) recruit B cells and CD8+ T cells (CTL) into the thyroid. Disease progression leads to the death of thyroid cells and hypothyroidism. Both autoantibodies and thyroid-specific cytotoxic T lymphocytes (CTLs) have been proposed to be responsible for autoimmune thyrocyte depletion. In GD, the TSH-R is the most important autoantigen. Antibodies directed against it mimic the effects of the hormone on thyroid cells, TSH, stimulating autonomous production of thyroxine and triiodothyronine and causing hyperthyroidism. The presence of TSH-R-blocking antibodies that bind the TSH receptor in a similar fashion to the antibodies in patients with Grave's disease but that block rather than activate the receptor explains some cases of atrophic hypothyroidism.

## Interactions and regulation
- Key: -> activation, -| inhibition, => induced expression, =| repressed expression, --- binding, -+- dissociation, ..> indirect effect, -/- lost interaction, ... state change.
- CD80/CD86 -> CD28
- FASLG -> FAS
- CD40LG -> CD40
- IGH -> TSHR
- CD86 -> CD28
- IGH -| TSHR

## Genes
- IGH (102723407): immunoglobulin heavy variable 4-38-2-like [K06856]
- CGA (1081): glycoprotein hormones, alpha polypeptide [K08522]
- CTLA4 (1493): cytotoxic T-lymphocyte associated protein 4 [K06538]
- GZMB (3002): granzyme B [K01353; EC 3.4.21.79]
- HLA-A (3105): major histocompatibility complex, class I, A [K06751]
- HLA-B (3106): major histocompatibility complex, class I, B [K06751]
- HLA-C (3107): major histocompatibility complex, class I, C [K06751]
- HLA-DMA (3108): major histocompatibility complex, class II, DM alpha [K06752]
- HLA-DMB (3109): major histocompatibility complex, class II, DM beta [K06752]
- HLA-DOA (3111): major histocompatibility complex, class II, DO alpha [K06752]
- HLA-DOB (3112): major histocompatibility complex, class II, DO beta [K06752]
- HLA-DPA1 (3113): major histocompatibility complex, class II, DP alpha 1 [K06752]
- HLA-DPB1 (3115): major histocompatibility complex, class II, DP beta 1 [K06752]
- HLA-DQA1 (3117): major histocompatibility complex, class II, DQ alpha 1 [K06752]
- HLA-DQA2 (3118): major histocompatibility complex, class II, DQ alpha 2 [K06752]
- HLA-DQB1 (3119): major histocompatibility complex, class II, DQ beta 1 [K06752]
- HLA-DQB2 (3120): major histocompatibility complex, class II, DQ beta 2 [K06752]
- HLA-DRA (3122): major histocompatibility complex, class II, DR alpha [K06752]
- HLA-DRB1 (3123): major histocompatibility complex, class II, DR beta 1 [K06752]
- HLA-DRB3 (3125): major histocompatibility complex, class II, DR beta 3 [K06752]
- HLA-DRB4 (3126): major histocompatibility complex, class II, DR beta 4 [K06752]
- HLA-DRB5 (3127): major histocompatibility complex, class II, DR beta 5 [K06752]
- HLA-E (3133): major histocompatibility complex, class I, E [K06751]
- HLA-F (3134): major histocompatibility complex, class I, F [K06751]
- HLA-G (3135): major histocompatibility complex, class I, G [K06751]
- IFNA1 (3439): interferon alpha 1 [K05414]
- IFNA2 (3440): interferon alpha 2 [K05414]
- IFNA4 (3441): interferon alpha 4 [K05414]
- IFNA5 (3442): interferon alpha 5 [K05414]
- IFNA6 (3443): interferon alpha 6 [K05414]
- IFNA7 (3444): interferon alpha 7 [K05414]
- IFNA8 (3445): interferon alpha 8 [K05414]
- IFNA10 (3446): interferon alpha 10 [K05414]
- IFNA13 (3447): interferon alpha 13 [K05414]
- IFNA14 (3448): interferon alpha 14 [K05414]
- IFNA16 (3449): interferon alpha 16 [K05414]
- IFNA17 (3451): interferon alpha 17 [K05414]
- IFNA21 (3452): interferon alpha 21 [K05414]
- FAS (355): Fas cell surface death receptor [K04390]
- IL2 (3558): interleukin 2 [K05429]
- FASLG (356): Fas ligand [K04389]
- IL4 (3565): interleukin 4 [K05430]
- IL5 (3567): interleukin 5 [K05428]
- IL10 (3586): interleukin 10 [K05443]
- PRF1 (5551): perforin 1 [K07818]
- TG (7038): thyroglobulin [K10809]
- TPO (7173): thyroid peroxidase [K00431; EC 1.11.1.8]
- TSHB (7252): thyroid stimulating hormone subunit beta [K05251]
- TSHR (7253): thyroid stimulating hormone receptor [K04249]
- CD28 (940): CD28 molecule [K06470]
- CD80 (941): CD80 molecule [K05412]
- CD86 (942): CD86 molecule [K05413]
- CD40 (958): CD40 molecule [K03160]
- CD40LG (959): CD40 ligand [K03161]

## Compounds on the reference map, across all species
Iodine; Thyroxine; Triiodothyronine

## Drugs
- Propylthiouracil (JP19/USP/INN)

## Related pathways
- Apoptosis; Cell adhesion molecule (CAM) interaction; Complement and coagulation cascades; Antigen processing and presentation; T cell receptor signaling pathway; B cell receptor signaling pathway; Thyroid hormone synthesis

## References
- Fountoulakis S and Tsatsoulis A. On the pathogenesis of autoimmune thyroid disease: a unifying hypothesis. Clin Endocrinol (Oxf) 60:397-409 (2004) doi:10.1046/j.1365-2265.2004.01978.x
- Chistiakov DA. Immunogenetics of Hashimoto's thyroiditis. J Autoimmune Dis 2:1 (2005) doi:10.1186/1740-2557-2-1
- McIver B and Morris JC. The pathogenesis of Graves' disease. Endocrinol Metab Clin North Am 27:73-89 (1998) PMID:9534029
- Stassi G and De Maria R. Autoimmune thyroid disease: new models of cell death in autoimmunity. Nat Rev Immunol 2:195-204 (2002) doi:10.1038/nri750
- Collins J and Gough S. Autoimmunity in thyroid disease. Eur J Nucl Med Mol Imaging 29 Suppl 2:S417-24 (2002) doi:10.1007/s00259-002-0848-8
- Ruwhof C and Drexhage HA. Iodine and thyroid autoimmune disease in animal models. Thyroid 11:427-36 (2001) doi:10.1089/105072501300176381
- Tsatsoulis A. The role of stress in the clinical expression of thyroid autoimmunity. Ann N Y Acad Sci 1088:382-95 (2006) doi:10.1196/annals.1366.015
- Prummel MF et al. The environment and autoimmune thyroid diseases. Eur J Endocrinol 150:605-18 (2004) doi:10.1530/eje.0.1500605
- Kopp P. The TSH receptor and its role in thyroid disease. Cell Mol Life Sci 58:1301-22 (2001) doi:10.1007/PL00000941
